TWIK-related alkaline pH activated K+ channel (TALK)

Organism: Homo sapiens
Source: Reactome R-HSA-1299361; GO: potassium ion transmembrane transport (GO:0071805)

TWIK related alkaline pH activated K+ channels are activated by increase in the extracellular pH. TALK1 and TALK 2 are members of the TALK subfamily and are both are activated by rise in extracellular pH. TALK 2 is expressed in proximal tubule cells and collecting duct cells. TASK 2 is involved in the resorption of bicarbonate.
Evidence (PubMed): 20393194

Part of: Tandem pore domain potassium channels

Steps:

(1) Activation of TALK
Inputs: K+ [cytosol]
Outputs: K+ [extracellular region]
Catalyst: TALK 1and 2 [plasma membrane], potassium channel activity
TALK is activated by increase in pH alkalinity in the extracellular fluid. Potassium is pumped out into the extracellular fluid.
Where:
  TALK 1and 2 = any of TALK1 homomer, TALK 2 homomer
  TALK1 homomer = complex of 2 KCNK16
  TALK 2 homomer = complex of 2 KCNK17
Evidence (PubMed): 12724142

Participating genes (2): KCNK16, KCNK17